Pdia2 (MGI:MGI:1916441)
GO-CAM causal activity model. Organism: Mus musculus.

Annotated activities:
- Pdia2 acts causally upstream of or within platelet aggregation [mutant phenotype: PMID 28576878]
- Pdia2 has protein disulfide isomerase activity [author statement supported by traceable reference: PMID 9115635]